taar16c (ZFIN:ZDB-GENE-060414-23)
GO-CAM causal activity model. Organism: Danio rerio.

Annotated activities:
- ZDB-GENE-060414-23 has trace-amine receptor activity [PMID 26519734]